A KEGG ortholog group

[Functional classification]
KEGG Orthology (KO) > Brite Hierarchies > Protein families: genetic information processing > Membrane trafficking
Membrane trafficking > Endosome - Lysosome transport > Others > BLOC-1 complex (yeast)

The ortholog described above: biogenesis of lysosome-related organelles complex 1 subunit CNL1
KEGG ortholog K22240
Symbol: CNL1

[Genes in model organisms]
Saccharomyces cerevisiae (budding yeast): CNL1

[References]
Hayes MJ et al. Yeast homologues of three BLOC-1 subunits highlight KxDL proteins as conserved interactors of BLOC-1. Traffic 12:260-8 (2011) doi:10.1111/j.1600-0854.2010.01151.x
